Text mining of the figure suggests these Homo sapiens genes: MID2

Caption: Feedforward activation, feedback inhibition, and activation and cross talks of the condensed gene and protein regulatory networks are coordinated by a bow-tie core, that is, TFs, of gene and protein network in response to hypo-osmotic stress (blue), sorbitol osmotic stress (brown), and pheromone stress (orange), simultaneously: the connections from stresses to TFs are reconstructed according to Figures –. For example, if a MAPK pathway under stress A, from membrane protein B to the downstream TF C of the pathway, is fully connected in Figures –, the relationship, from stress A to membrane protein B and then to TF C, is connected with the same color through the whole pathway. The transcription regulations from TFs to target genes (solid thin lines) are deduced according to Figures –. A target gene transcriptionally regulated under a certain stress may be transcribed to influence the concentration of its protein (TF) (dot lines) in response to the stress. In order to provide the protection against a variety of environmental stresses, the bow-tie core network can detect a broader range of molecular signatures for stresses and invoke effective response under resource-limited condition.
Paper: Identifying Functional Mechanisms of Gene and Protein Regulatory Networks in Response to a Broader Range of Environmental Stresses. Cheng-Wei Li, et al. Comp Funct Genomics. 2010;2010:408705. PMC2860716, F8
Pathway figure: Identifying Functional Mechanisms of Gene and Protein Regulatory Networks in Response to a Broader Range of Environmental Stresses
